A compound

[Properties]
  Formula: C16H12N2O
  Exact mass: 248.0950
  Mol weight: 248.28

[Pathways]
  Chemical carcinogenesis - DNA adducts (map05204)

Name of this compound: Sudan I
KEGG compound C19525
Also called: C.I. Solvent Yellow 14

[Cross-references]
  CAS: 842-07-9
  PubChem: 124490197
